Protein: SLC12A5 (solute carrier family 12 member 5)
Species: Homo sapiens
Database: PhosphoSitePlus regulatory sites
Protein type: Membrane protein, integral; Membrane protein, multi-pass; Transporter; Transporter, SLC family
UniProt: Q9H2X9

Modified sites with a known effect (3):
- T929 phosphorylation: SAYTYEKtLVMEQRS | domain SLC12 | function: activity, inhibited | PMID 19665974
- T1030 phosphorylation: DPEKVHLtWTKDKSV | function: activity, inhibited | note: Induces net ion influx and cell volume recovery during hypertonic stress | PMID 19665974; 29092909; 36318922
- Y1110 phosphorylation: NRNGDENyMEFLEVL | domain SLC12 | function: activity, inhibited | PMID 10942735
